Response to immunotherapy in pancreatic ductal adenocarcinoma (PDAC) relies on destroying cancer cells as well as on breaking the stromal barrier and flaring up immune function
From Friend to Enemy: Dissecting the Functional Alteration of Immunoregulatory Components during Pancreatic Tumorigenesis. Hui-Ching Wang, et al. Int J Mol Sci. 2018 Nov;19(11):3584. PMC6274888, F1

The response to immunotherapy in pancreatic ductal adenocarcinoma (PDAC) relies on destroying cancer cells as well as on breaking the stromal barrier and flaring up immune function. Immunotherapy targeting the PD-1/PD-L1 pathway and TME has disrupted the traditional method of cancer treatment and countered the immune-related adverse events in patients. In addition to direct cytotoxicity on cancer cells, it is important to dissect the immunosuppressive microenvironment with various cytokines and immune cells. Furthermore, recognition of mechanisms modulating the PD-1/PD-L1 pathway and TME will identify more potential therapeutic targets in the future.

Automatic matches of the figure's words to Homo sapiens gene names (unchecked): GLI1, SHH, ARG1, CXCR4
Automatic matches of the figure's words to Mus musculus gene names (unchecked): Pscs, Gli1, Shh, Cxcr4
